Pathway: isopentenyl diphosphate biosynthesis via DXP pathway
Organism: Actinobacillus succinogenes (strain ATCC 55618 / DSM 22257 / CCUG 43843 / 130Z)

Class: Isoprenoid biosynthesis

Sub-pathway: isopentenyl diphosphate from 1-deoxy-D-xylulose 5-phosphate
Step 2 of 6: 2-C-methyl-D-erythritol 4-phosphate cytidylyltransferase, gene ispD (Asuc_2032), UniProt A6VQY1, EC 2.7.7.60
  2-C-methyl-D-erythritol 4-phosphate + CTP + H(+) = 4-CDP-2-C-methyl-D-erythritol + diphosphate [RHEA:13429]
  Function: Catalyzes the formation of 4-diphosphocytidyl-2-C-methyl-D-erythritol from CTP and 2-C-methyl-D-erythritol 4-phosphate (MEP).
  Evidence for the pathway: by sequence model
Step 3 of 6: 4-diphosphocytidyl-2-C-methyl-D-erythritol kinase, gene ispE (Asuc_1751), UniProt A6VQ56, EC 2.7.1.148
  4-CDP-2-C-methyl-D-erythritol + ATP = 4-CDP-2-C-methyl-D-erythritol 2-phosphate + ADP + H(+) [RHEA:18437]
  Evidence for the pathway: by sequence model
Step 4 of 6: 2-C-methyl-D-erythritol 2,4-cyclodiphosphate synthase, gene ispF (Asuc_2031), UniProt A6VQY0, EC 4.6.1.12
  4-CDP-2-C-methyl-D-erythritol 2-phosphate = 2-C-methyl-D-erythritol 2,4-cyclic diphosphate + CMP [RHEA:23864]
  Cofactors: a divalent metal cation
  Evidence for the pathway: by sequence model
Step 5 of 6: 4-hydroxy-3-methylbut-2-en-1-yl diphosphate synthase (flavodoxin), gene ispG (Asuc_2027), UniProt A6VQX6, EC 1.17.7.3
  (2E)-4-hydroxy-3-methylbut-2-enyl diphosphate + oxidized [flavodoxin] + H2O + 2 H(+) = 2-C-methyl-D-erythritol 2,4-cyclic diphosphate + reduced [flavodoxin] [RHEA:43604]
  Cofactors: [4Fe-4S] cluster
  Function: Converts 2C-methyl-D-erythritol 2,4-cyclodiphosphate (ME-2,4cPP) into 1-hydroxy-2-methyl-2-(E)-butenyl 4-diphosphate.
  Evidence for the pathway: by sequence model
Step 6 of 6: 4-hydroxy-3-methylbut-2-enyl diphosphate reductase, gene ispH (Asuc_1874), UniProt A6VQH8, EC 1.17.7.4
  isopentenyl diphosphate + 2 oxidized [2Fe-2S]-[ferredoxin] + H2O = (2E)-4-hydroxy-3-methylbut-2-enyl diphosphate + 2 reduced [2Fe-2S]-[ferredoxin] + 2 H(+) [RHEA:24488]
  dimethylallyl diphosphate + 2 oxidized [2Fe-2S]-[ferredoxin] + H2O = (2E)-4-hydroxy-3-methylbut-2-enyl diphosphate + 2 reduced [2Fe-2S]-[ferredoxin] + 2 H(+) [RHEA:24825]
  Cofactors: [4Fe-4S] cluster
  Function: Catalyzes the conversion of 1-hydroxy-2-methyl-2-(E)-butenyl 4-diphosphate (HMBPP) into a mixture of isopentenyl diphosphate (IPP) and dimethylallyl diphosphate (DMAPP). Acts in the terminal step of the DOXP/MEP pathway for isoprenoid precursor biosynthesis.
  Evidence for the pathway: by sequence model
